Transcription factor: ZBTB10 (zinc finger and BTB domain containing 10)
Species: Homo sapiens
Database: CollecTRI
Content: signed transcription factor to target gene interactions collected from curated and text-mined resources

Targets with no sign in the literature, counted as activated by default (2):
- ESR1 (estrogen receptor 1): ExTRI; PMID 18006846
- SP3 (Sp3 transcription factor): ExTRI; PMID 18006846
